Isatin (cpd08011) in ModelSEED biochemistry

formula C8H5NO2, charge 0, mass 147.0; SMILES O=C1Nc2ccccc2C1=O; InChIKey JXDYKVIHCLTXOP-UHFFFAOYSA-N

Synonyms: 1H-Indole-2,3-dione; 1H-indole-2,3-dione; indole-2,3-dione

KEGG C11129; MetaCyc ISATIN; ChEBI 27539

Formed in:
- Dioxindole => 2 H+ + Isatin (rxn23881)
- H+ + alpha-aminophenyl glyoxylate => H2O + Isatin (rxn23882, EC 3.5.2.20)
- Dioxindole + Acceptor <=> Isatin + Donor-H2 (rxn47975)
Consumed in:
- NADPH + H+ + Isatin <=> NADP + Dioxindole (rxn56560)